Regulon: DVUA0057 regulon
Species: Desulfovibrio desulfuricans G20
Database: RegPrecise 3
Biological process: Biofilm formation
Regulator family: Fis
Regulator locus tag: Dde_0850
Regulog: DVUA0057 - Desulfovibrionales
Regulator type: Transcription factor
Size: 4 genes in 4 operons
Method: comparative genomics reconstruction; positions are relative to the first gene's start codon

Regulated operons:
- Dde_0404. Sites: TGTCGGAACTCATTACA at -274 (score 4.2); TGTCGACTTATCTGACA at -167 (score 5.2). Genes: Dde_0404: protein of unknown function DUF1555.
- Dde_2510. Sites: TGTCAGGTATTTTTACT at -248 (score 4.5); TGTAATTATAATCGACA at -229 (score 4.6); TGTCGCTTTTTTTTACA at -147 (score 4.7). Genes: Dde_2510: protein of unknown function DUF1555.
- Dde_2509. Site: TGTCGGATTTATTTACA at -158 (score 5.1). Genes: Dde_2509: protein of unknown function DUF1555.
- Dde_2507. Site: TGTCGAAAAGTATTACA at -155 (score 4.7). Genes: Dde_2507: protein of unknown function DUF1555.
